Nrf2 signaling in mitigating heat stress and xenobiotic-induced oxidative distress and apoptosis
Bioactive Compounds Protect Mammalian Reproductive Cells from Xenobiotics and Heat Stress-Induced Oxidative Distress via Nrf2 Signaling Activation: A Narrative Review. Muhammad Zahoor Khan, et al. Antioxidants (Basel). 2024 May;13(5). PMC11118937, F1

The role of Nrf2 signaling in mitigating heat stress and xenobiotic-induced oxidative distress and apoptosis. (A) Exogenous supplementation of bioactive compounds with antioxidant ability activates the Nrf2/KEAP1 signaling pathway. This activation leads to NRF2 translocation to the nucleus and heterodimerization with sMaf proteins. Subsequently, there is binding with ARE to activate antioxidant genes (SOD, CAT, NQO1, HO1, and GPx). The activation of these antioxidant genes enhances the antioxidant response by suppressing oxidative stress and apoptosis induced via heat stress and xenobiotics. (B) Oxidative stress induced by xenobiotics/heat stress increases the level of KEAP1 and inhibits the translocation of NRF2 to the nucleus, leading to oxidative damage and apoptosis of reproductive cells. Note: Blunt arrows () indicate inhibition and sharp arrows (→) indicate stimulation

Possible Homo sapiens genes, matched automatically to the figure's text: CUL3, KEAP1, CAT
